ammonium trichloro(dioxoethylene-O,O'-)tellurate
Mus musculus, Comparative Toxicogenomics Database, MeSH C054105

Ammonium trichloro(dioxoethylene-O,O'-)tellurate results in increased secretion of protein:
- Csf2, Ifng, Il1a, Il2, Il3, Il6, Kitl, Tnf (PMID 7498364)

Ammonium trichloro(dioxoethylene-O,O'-)tellurate results in increased expression of protein:
- Cdkn1a, Fgf7 (PMID 14656992)

Interactions in context:
- 2-(2-amino-3-methoxyphenyl)-4H-1-benzopyran-4-one inhibits the reaction [ammonium trichloro(dioxoethylene-O,O'-)tellurate results in increased expression of FGF7 protein] (PMID 14656992)
- 2-(2-oxo-2-((3,7,11-trimethyl-2,6,10-dodecatrienyl)oxy)aminoethyl)phosphonic acid, (2,2-dimethyl-1-oxopropoxy)methyl ester sodium inhibits the reaction [ammonium trichloro(dioxoethylene-O,O'-)tellurate results in increased expression of FGF7 protein] (PMID 14656992)
- geldanamycin inhibits the reaction [ammonium trichloro(dioxoethylene-O,O'-)tellurate results in increased expression of FGF7 protein] (PMID 14656992)
- 2-(2-oxo-2-((3,7,11-trimethyl-2,6,10-dodecatrienyl)oxy)aminoethyl)phosphonic acid, (2,2-dimethyl-1-oxopropoxy)methyl ester sodium inhibits the reaction [ammonium trichloro(dioxoethylene-O,O'-)tellurate results in increased phosphorylation of and results in increased activity of MAPK1 protein] (PMID 14656992)
- ammonium trichloro(dioxoethylene-O,O'-)tellurate results in increased phosphorylation of and results in increased activity of MAPK1 protein (PMID 14656992)
- 2-(2-oxo-2-((3,7,11-trimethyl-2,6,10-dodecatrienyl)oxy)aminoethyl)phosphonic acid, (2,2-dimethyl-1-oxopropoxy)methyl ester sodium inhibits the reaction [ammonium trichloro(dioxoethylene-O,O'-)tellurate results in increased phosphorylation of and results in increased activity of MAPK3 protein] (PMID 14656992)
- ammonium trichloro(dioxoethylene-O,O'-)tellurate results in increased phosphorylation of and results in increased activity of MAPK3 protein (PMID 14656992)
- 2-(2-oxo-2-((3,7,11-trimethyl-2,6,10-dodecatrienyl)oxy)aminoethyl)phosphonic acid, (2,2-dimethyl-1-oxopropoxy)methyl ester sodium inhibits the reaction [ammonium trichloro(dioxoethylene-O,O'-)tellurate results in increased phosphorylation of and results in increased activity of RAF1 protein] (PMID 14656992)
- ammonium trichloro(dioxoethylene-O,O'-)tellurate results in increased phosphorylation of and results in increased activity of RAF1 protein (PMID 14656992)
